PLK3 (Homo sapiens): relations recorded in INOH
These relations were computed from reaction records, so a cited paper may support only one of the underlying steps. Where INOH names a whole class, such as kinases, every member is listed, tested or not.

PLK3 changes the state of AKT1 [PMID 13678960, 15996891, 16303314]; AKT2 [PMID 13678960, 15996891, 16303314]; AKT3 [PMID 13678960, 15996891, 16303314].
PLK3 controls phosphorylation of AKT1 [PMID 15996891, 16303314]; AKT2 [PMID 15996891, 16303314]; AKT3 [PMID 15996891, 16303314].